Zbtb1 (MGI:MGI:2442326)
Organism: Mus musculus
Type: Gene Ontology causal activity model

Annotated activities:
- Zbtb1 acts causally upstream of or within T cell differentiation in thymus [mutant phenotype: PMID 22201126]
- Zbtb1 acts causally upstream of or within B cell differentiation (occurs in spleen; results in acquisition of features of B cell) [mutant phenotype: PMID 22201126]
- Zbtb1 has protein binding; input Rfx4 [physical interaction: PMID 18218630]